# ARRDC3
Organism: Homo sapiens
Identifier: Q96B67
Protein name: Arrestin domain-containing protein 3

Regulation collected from pathway and interaction resources:
MYC (Myc proto-oncogene protein) inhibits ARRDC3 [SPIKE; PMID 17093053]
AR (Androgen receptor) regulates transcription of ARRDC3 [HTRIdb; PMID 20610535]
FOXP3 (Forkhead box protein P3) regulates transcription of ARRDC3 [HTRIdb; PMID 20554955]
hsa-miR-182-5p targets the mRNA of ARRDC3 [miRTarBase; PMID 27109471]
Binding partners, no direction known: ADRB2 [BioGRID, HINT, IntAct, Lit-BM-17; PMID 25220262, 23208550, 23236378, 27226565, 20559325, 21982743]; BAG3 [HuRI, IntAct; PMID 25416956, 32296183]; DCUN1D1 [HuRI, IntAct; PMID 25416956, 32296183]; HPGDS [HuRI, IntAct; PMID 25416956, 32296183]; ITCH [HINT, IntAct, Lit-BM-17; PMID 23236378, 33961781, 38270169]; NEDD4 [HINT, IntAct, LMPID, Lit-BM-17; PMID 23208550, 24379409, 33961781, 38270169, 23236378, 20559325]; NEDD4L [HINT, HuRI, IntAct, Lit-BM-17; PMID 23236378, 33961781, 38270169]; OTUB2 [HuRI, IntAct; PMID 25416956, 32296183]; STAM2 [HuRI, IntAct; PMID 25416956, 32296183]; TNFAIP3 [HuRI, IntAct; PMID 25416956, 32296183]; TOLLIP [HuRI, IntAct; PMID 32296183]; UBE2E2 [HuRI, IntAct; PMID 25416956, 32296183]; WWOX [HINT, HuRI; PMID 33961781]; WWP1 [HINT, HuRI, IntAct; PMID 21191027, 33961781, 38270169, 32296183]; WWP2 [HINT, HuRI, IntAct, Lit-BM-17; PMID 23236378, 32296183, 26490116]

Intercellular roles and location: intracellular, plasma membrane